Cadmium (part 10 of 30)
Mus musculus, Comparative Toxicogenomics Database, MeSH D002104

- [Cadmium Chloride results in increased abundance of Cadmium] which results in increased expression of GPSM2 mRNA (PMID 37236586)
- [Cadmium Chloride results in increased abundance of Cadmium] which results in increased activity of GPT protein (PMID 33359024)
- [Cadmium co-treated with Arsenic co-treated with Mercury co-treated with Diclofenac co-treated with flumequine] results in increased expression of GPT protein (PMID 38945390)
- [Carbon Tetrachloride co-treated with Cadmium] results in increased activity of GPT protein (PMID 33866181)
- fexaramine inhibits the reaction [Cadmium results in increased expression of GPT protein] (PMID 35934034)
- [imidacloprid co-treated with Cadmium] results in increased expression of GPT protein (PMID 39842396)
- [Neomycin co-treated with Ampicillin co-treated with Vancomycin co-treated with Metronidazole] inhibits the reaction [Cadmium results in increased expression of GPT protein] (PMID 35934034)
- [NFE2L2 protein affects the susceptibility to [Cadmium Chloride results in increased abundance of Cadmium]] which affects the activity of GPT protein (PMID 31166132)
- Sodium Selenite inhibits the reaction [[Cadmium co-treated with Arsenic co-treated with Mercury co-treated with Diclofenac co-treated with flumequine] results in increased expression of GPT protein] (PMID 38945390)
- [Cadmium Chloride results in increased abundance of Cadmium] which results in increased expression of GPX1 mRNA (PMID 37236586)
- [Cadmium co-treated with Arsenic co-treated with Mercury co-treated with Diclofenac co-treated with flumequine] results in decreased expression of GPX1 mRNA (PMID 38945390)
- Sodium Selenite promotes the reaction [[Cadmium co-treated with Arsenic co-treated with Mercury co-treated with Diclofenac co-treated with flumequine] results in decreased expression of GPX1 mRNA] (PMID 38945390)
- sulforaphane affects the reaction [Cadmium results in decreased expression of GPX1 mRNA] (PMID 30717178)
- sulforaphane inhibits the reaction [Cadmium results in decreased expression of GPX1 mRNA] (PMID 30029485)
- sulforaphane inhibits the reaction [Cadmium results in decreased expression of GPX1 protein] (PMID 30029485, 30717178)
- [Cadmium co-treated with Arsenic co-treated with Mercury co-treated with Diclofenac co-treated with flumequine] results in increased expression of GPX3 mRNA (PMID 38945390)
- Sodium Selenite promotes the reaction [[Cadmium co-treated with Arsenic co-treated with Mercury co-treated with Diclofenac co-treated with flumequine] results in increased expression of GPX3 mRNA] (PMID 38945390)
- [Cadmium Chloride results in increased abundance of Cadmium] which results in increased expression of GPX4 mRNA (PMID 37236586)
- GPX4 results in decreased susceptibility to Cadmium (PMID 18206984)
- [Sodium Selenite co-treated with Cadmium co-treated with Arsenic co-treated with Mercury co-treated with Diclofenac co-treated with flumequine] results in decreased expression of GPX4 mRNA (PMID 38945390)
- [Cadmium Chloride results in increased abundance of Cadmium] which results in increased expression of GRAMD1A mRNA (PMID 37236586)
- [Cadmium Chloride results in increased abundance of Cadmium] which results in increased expression of GRAMD1C mRNA (PMID 37325564)
- [Cadmium Chloride results in increased abundance of Cadmium] which results in decreased expression of GRAMD4 mRNA (PMID 37236586)
- [Cadmium Chloride results in increased abundance of Cadmium] which results in decreased expression of GRB10 mRNA (PMID 37236586)
- [Cadmium Chloride results in increased abundance of Cadmium] which results in increased expression of GRB10 mRNA (PMID 36200916)
- [Cadmium Chloride results in increased abundance of Cadmium] which results in decreased expression of GRB14 mRNA (PMID 37236586)
- [Cadmium Chloride results in increased abundance of Cadmium] which results in increased expression of GRB7 mRNA (PMID 37236586)
- [Cadmium Chloride results in increased abundance of Cadmium] which results in decreased expression of GRCC10 mRNA (PMID 37236586)
- [Cadmium Chloride results in increased abundance of Cadmium] which results in decreased expression of GRIA3 mRNA (PMID 37236586)
- [Cadmium Chloride results in increased abundance of Cadmium] which results in increased expression of GRIK5 mRNA (PMID 37236586)
- [Cadmium Chloride results in increased abundance of Cadmium] which results in decreased expression of GRIN3A mRNA (PMID 28111341)
- [Cadmium Chloride results in increased abundance of Cadmium] which results in increased expression of GRK4 mRNA (PMID 37236586)
- [Cadmium Chloride results in increased abundance of Cadmium] which results in increased expression of GRK6 mRNA (PMID 28111341)
- [Cadmium Chloride results in increased abundance of Cadmium] which results in increased expression of GRPEL2 mRNA (PMID 37236586)
- [Cadmium Chloride results in increased abundance of Cadmium] which results in increased expression of GRSF1 mRNA (PMID 28111341)
- [Cadmium Chloride results in increased abundance of Cadmium] which results in increased expression of GSAP mRNA (PMID 37236586)
- [Cadmium Chloride results in increased abundance of Cadmium] which results in increased expression of GSDMD mRNA (PMID 35870590)
- [Cadmium Chloride results in increased abundance of Cadmium] which results in increased expression of GSDMD protein (PMID 35870590)
- Melatonin inhibits the reaction [Cadmium results in increased cleavage of GSDMD protein] (PMID 38944328)
- [Cadmium Chloride results in increased abundance of Cadmium] which results in increased expression of and results in increased cleavage of GSDME protein (PMID 35870590)
- [Cadmium Chloride results in increased abundance of Cadmium] which results in increased expression of GSDME mRNA (PMID 35870590)
- [Cadmium Chloride results in increased abundance of Cadmium] which results in increased expression of GSE1 mRNA (PMID 28111341, 37236586)
- [Cadmium Chloride results in increased abundance of Cadmium] which results in decreased expression of GSK3A mRNA (PMID 37236586)
- [6-formylindolo(3,2-b)carbazole co-treated with Cadmium] results in increased expression of GSK3B mRNA (PMID 29808276)
- Acetylcysteine inhibits the reaction [Cadmium results in increased phosphorylation of GSK3B protein] (PMID 19126599)
- GSK3B protein results in increased susceptibility to Cadmium (PMID 19126599)
- [Cadmium Chloride results in increased abundance of Cadmium] which results in decreased expression of GSN mRNA (PMID 37236586)
- [Cadmium Chloride results in increased abundance of Cadmium] which affects the expression of GSPT1 mRNA (PMID 28111341)
- Plant Preparations inhibits the reaction [Cadmium results in decreased activity of GSR protein] (PMID 17262218)
- Vitamin E inhibits the reaction [Cadmium results in decreased activity of GSR protein] (PMID 17262218)
- [Cadmium Chloride results in increased abundance of Cadmium] which results in increased expression of GSSOS2 mRNA (PMID 37236586)
- NFE2L2 protein affects the reaction [Cadmium results in increased expression of GSTA1 mRNA] (PMID 31704714)
- NFE2L2 protein affects the reaction [Cadmium results in increased expression of GSTA2 mRNA] (PMID 31704714)
- [Cadmium Chloride results in increased abundance of Cadmium] which results in increased expression of GSTA4 mRNA (PMID 37236586)
- [Cadmium Chloride results in increased abundance of Cadmium] which results in decreased expression of GSTK1 mRNA (PMID 37236586)
- [Cadmium Chloride results in increased abundance of Cadmium] which results in decreased expression of GSTM1 mRNA (PMID 37236586)
- [Cadmium Chloride results in increased abundance of Cadmium] which results in increased expression of GSTM1 mRNA (PMID 33387572, 36114956)
- [Cadmium Chloride results in increased abundance of Cadmium] which results in decreased expression of GSTM2 mRNA (PMID 37236586)
- NFE2L2 protein affects the reaction [Cadmium results in increased expression of GSTM3 mRNA] (PMID 31704714)
- [Cadmium Chloride results in increased abundance of Cadmium] which results in increased expression of GSTM4 mRNA (PMID 37236586)
- [Cadmium Chloride results in increased abundance of Cadmium] which results in decreased expression of GSTM7 mRNA (PMID 37236586)
- [Cadmium Chloride results in increased abundance of Cadmium] which results in increased expression of GSTP1 mRNA (PMID 37236586)
- [Cadmium Chloride results in increased abundance of Cadmium] which results in increased expression of GSTT1 mRNA (PMID 37236586)
- [Cadmium Chloride results in increased abundance of Cadmium] which results in increased expression of GSTT2 mRNA (PMID 37236586)
- [Tetradecanoylphorbol Acetate co-treated with [Cadmium Chloride results in increased abundance of Cadmium]] affects the expression of GSTT3 mRNA (PMID 31904401)
- [Cadmium Chloride results in increased abundance of Cadmium] which results in increased expression of GSTZ1 mRNA (PMID 37236586)
- [Cadmium Chloride results in increased abundance of Cadmium] which results in increased expression of GTF2A2 mRNA (PMID 37236586)
- [Cadmium Chloride results in increased abundance of Cadmium] which results in decreased expression of GTF2E1 mRNA (PMID 37236586)
- [Cadmium Chloride results in increased abundance of Cadmium] which results in increased expression of GTF2H3 mRNA (PMID 37236586)
- [Cadmium Chloride results in increased abundance of Cadmium] which results in increased expression of GTF2I mRNA (PMID 37236586)
- [Cadmium Chloride results in increased abundance of Cadmium] which results in decreased expression of GTF2IRD1 mRNA (PMID 37236586, 37325564)
- [Cadmium Chloride results in increased abundance of Cadmium] which results in increased expression of GTF3A mRNA (PMID 37236586)
- [Cadmium Chloride results in increased abundance of Cadmium] which results in decreased expression of GTPBP4 mRNA (PMID 37236586)
- [Cadmium Chloride results in increased abundance of Cadmium] which results in decreased expression of GTPBP6 mRNA (PMID 37325564)
- [Cadmium Chloride results in increased abundance of Cadmium] which results in increased expression of GTPBP8 mRNA (PMID 37236586)
- [Cadmium Chloride results in increased abundance of Cadmium] which results in decreased expression of GUF1 mRNA (PMID 28111341)
- [Cadmium Chloride results in increased abundance of Cadmium] which results in decreased expression of GUSB mRNA (PMID 37236586)
- [Cadmium Chloride results in increased abundance of Cadmium] which results in decreased expression of GYKL1 mRNA (PMID 28111341)
- [Cadmium Chloride results in increased abundance of Cadmium] which results in increased expression of GYS2 mRNA (PMID 37236586)
- [Cadmium Chloride results in increased abundance of Cadmium] which results in decreased expression of H1F2 mRNA (PMID 37236586)
- [Cadmium Chloride results in increased abundance of Cadmium] which results in decreased expression of H1F4 mRNA (PMID 37236586)
- [Cadmium Chloride results in increased abundance of Cadmium] which results in increased expression of H2AC18 mRNA (PMID 28111341)
- [Cadmium Chloride results in increased abundance of Cadmium] which results in decreased expression of H2AC7 mRNA (PMID 37236586)
- [Cadmium Chloride results in increased abundance of Cadmium] which results in increased expression of H2AC8 mRNA (PMID 37236586)
- [Cadmium Chloride results in increased abundance of Cadmium] which results in increased expression of H2AX protein (PMID 35870590)
- Melatonin inhibits the reaction [Cadmium results in increased expression of H2AX protein] (PMID 38944328)
- [Cadmium Chloride results in increased abundance of Cadmium] which results in increased expression of H2AZ1 mRNA (PMID 37236586)
- [Cadmium Chloride results in increased abundance of Cadmium] which results in decreased expression of H2BC4 mRNA (PMID 37236586)
- [Cadmium Chloride results in increased abundance of Cadmium] which results in decreased expression of H2-K1 mRNA (PMID 37236586)
- [Tetradecanoylphorbol Acetate co-treated with [Cadmium Chloride results in increased abundance of Cadmium]] affects the expression of H2-K1 mRNA (PMID 31904401)
- [Cadmium Chloride results in increased abundance of Cadmium] which results in increased expression of H2-Q10 mRNA (PMID 37236586)
- [Cadmium Chloride results in increased abundance of Cadmium] which results in increased expression of H2-Q7 mRNA (PMID 37236586)
- [Cadmium Chloride results in increased abundance of Cadmium] which results in increased expression of H2-T23 mRNA (PMID 37236586)
- [Cadmium Chloride results in increased abundance of Cadmium] which results in decreased expression of H2-T24 mRNA (PMID 37325564)
- [Cadmium Chloride results in increased abundance of Cadmium] which results in decreased expression of H3F3B mRNA (PMID 37236586)
- [Cadmium Chloride results in increased abundance of Cadmium] which results in increased expression of H3F3B mRNA (PMID 37325564)
- [Cadmium Chloride results in increased abundance of Cadmium] which results in decreased expression of H4C1 mRNA (PMID 37236586)
- [Cadmium Chloride results in increased abundance of Cadmium] which results in decreased expression of H4C16 mRNA (PMID 37236586)
- [Cadmium Chloride results in increased abundance of Cadmium] which results in decreased expression of H4C4 mRNA (PMID 37236586)
- [Cadmium Chloride results in increased abundance of Cadmium] which results in decreased expression of H4C8 mRNA (PMID 37236586)
- [Cadmium Chloride results in increased abundance of Cadmium] which affects the expression of H4C9 mRNA (PMID 37236586)
- [Cadmium Chloride results in increased abundance of Cadmium] which results in increased expression of HAAO mRNA (PMID 37236586)
- [Cadmium Chloride results in increased abundance of Cadmium] which results in increased expression of HABP4 mRNA (PMID 37236586)
- [Cadmium Chloride results in increased abundance of Cadmium] which results in decreased expression of HACD2 mRNA (PMID 37236586)
- [Cadmium Chloride results in increased abundance of Cadmium] which results in increased expression of HACD2 mRNA (PMID 38382403)
- [Cadmium Chloride results in increased abundance of Cadmium] which results in increased expression of HACD3 mRNA (PMID 28111341)
- [Cadmium Chloride results in increased abundance of Cadmium] which results in increased expression of HACD4 mRNA (PMID 37236586, 38382403)
- [Cadmium Chloride results in increased abundance of Cadmium] which results in decreased expression of HACL1 mRNA (PMID 37236586)
- [Cadmium Chloride results in increased abundance of Cadmium] which results in increased expression of HADH mRNA (PMID 38382403)
- [Cadmium Chloride results in increased abundance of Cadmium] which results in increased oxidation of HADH protein (PMID 30529385)
- [Cadmium Chloride results in increased abundance of Cadmium] which results in increased expression of HADHA mRNA (PMID 37236586)
- [Cadmium Chloride results in increased abundance of Cadmium] which results in increased expression of HADHB mRNA (PMID 37325564, 38382403)
- [Cadmium Chloride results in increased abundance of Cadmium] which results in decreased expression of HAMP mRNA (PMID 32645461, 37236586)
- [Cadmium Chloride results in increased abundance of Cadmium] which results in increased expression of HAND2 mRNA (PMID 37236586)
- [Cadmium Chloride results in increased abundance of Cadmium] which results in decreased expression of HARS1 mRNA (PMID 37236586)
- [Cadmium Chloride results in increased abundance of Cadmium] which results in increased expression of HARS2 mRNA (PMID 37236586)
- [Cadmium Chloride results in increased abundance of Cadmium] which results in increased expression of HAT1 mRNA (PMID 37236586)
- [Cadmium Chloride results in increased abundance of Cadmium] which results in decreased expression of HAUS2 mRNA (PMID 37236586)
- [Cadmium Chloride results in increased abundance of Cadmium] which results in increased expression of HAUS2 mRNA (PMID 28111341)
- [Cadmium Chloride results in increased abundance of Cadmium] which results in decreased expression of HBA-A1 mRNA (PMID 37236586, 37325564)
- [Cadmium Chloride results in increased abundance of Cadmium] which results in decreased expression of HBA-A2 mRNA (PMID 37325564)
- [Cadmium Chloride results in increased abundance of Cadmium] which results in decreased expression of HBB-BS mRNA (PMID 37236586)
- [Cadmium Chloride results in increased abundance of Cadmium] which results in decreased expression of HBB-BT mRNA (PMID 37325564)
- [Cadmium Chloride results in increased abundance of Cadmium] which results in decreased expression of HBP1 mRNA (PMID 28111341)
- [Cadmium Chloride results in increased abundance of Cadmium] which results in increased expression of HBS1L mRNA (PMID 28111341)
- [Cadmium Chloride results in increased abundance of Cadmium] which results in increased expression of HCFC1R1 mRNA (PMID 37236586)
- [Cadmium Chloride results in increased abundance of Cadmium] which results in decreased expression of HDAC2 mRNA (PMID 37236586)
- [Cadmium Chloride results in increased abundance of Cadmium] which results in increased expression of HDAC3 mRNA (PMID 33259630, 37236586)
- [Cadmium Chloride results in increased abundance of Cadmium] which results in decreased expression of HDAC5 mRNA (PMID 37236586)
- [Cadmium Chloride results in increased abundance of Cadmium] which results in increased expression of HDAC5 mRNA (PMID 28111341)
- [Cadmium Chloride results in increased abundance of Cadmium] which results in decreased expression of HDAC7 mRNA (PMID 37325564)
- [Cadmium Chloride results in increased abundance of Cadmium] which results in increased expression of HDAC7 mRNA (PMID 37236586)
- [Tetradecanoylphorbol Acetate co-treated with [Cadmium Chloride results in increased abundance of Cadmium]] affects the expression of HDAC9 mRNA (PMID 31904401)
- [Cadmium Chloride results in increased abundance of Cadmium] which results in increased expression of HDGF mRNA (PMID 37236586)
- [Cadmium Chloride results in increased abundance of Cadmium] which results in increased expression of HDHD3 mRNA (PMID 37236586)
- [Cadmium Chloride results in increased abundance of Cadmium] which results in decreased expression of HEATR3 mRNA (PMID 37236586)
- [Tetradecanoylphorbol Acetate co-treated with [Cadmium Chloride results in increased abundance of Cadmium]] affects the expression of HEBP2 mRNA (PMID 31904401)
- [Cadmium Chloride results in increased abundance of Cadmium] which results in decreased expression of HECA mRNA (PMID 37236586)
- [Cadmium Chloride results in increased abundance of Cadmium] which results in decreased expression of HECTD2 mRNA (PMID 37236586)
- [Cadmium Chloride results in increased abundance of Cadmium] which results in decreased expression of HEPH mRNA (PMID 32645461)
- [Cadmium Chloride results in increased abundance of Cadmium] which results in decreased expression of HERC1 mRNA (PMID 37236586)
- [Cadmium Chloride results in increased abundance of Cadmium] which results in decreased expression of HERC2 mRNA (PMID 37325564)
- [Cadmium Chloride results in increased abundance of Cadmium] which results in increased expression of HERC2 mRNA (PMID 37236586)
- [Cadmium Chloride results in increased abundance of Cadmium] which results in increased expression of HERC6 mRNA (PMID 37236586)
- [Cadmium Chloride results in increased abundance of Cadmium] which results in decreased expression of HERPUD2 mRNA (PMID 37236586)
- [Cadmium Chloride results in increased abundance of Cadmium] which results in decreased expression of HES6 mRNA (PMID 37325564)
- [Cadmium Chloride results in increased abundance of Cadmium] which results in increased expression of HES6 mRNA (PMID 37236586)
- [Cadmium Chloride results in increased abundance of Cadmium] which results in decreased expression of HEXB mRNA (PMID 28111341, 37236586)
- [Cadmium Chloride results in increased abundance of Cadmium] which results in increased expression of HEXB mRNA (PMID 37325564)
- [Cadmium Chloride results in increased abundance of Cadmium] which results in increased expression of HEXD mRNA (PMID 37236586)
- [Cadmium Chloride results in increased abundance of Cadmium] which results in decreased expression of HEXIM1 mRNA (PMID 37236586)
- [Cadmium Chloride results in increased abundance of Cadmium] which results in increased expression of HGF mRNA (PMID 37236586)
- [Cadmium Chloride results in increased abundance of Cadmium] which results in increased expression of HGFAC mRNA (PMID 37236586, 37325564)
- [Cadmium Chloride results in increased abundance of Cadmium] which results in increased expression of HHEX mRNA (PMID 29939372)
- [Cadmium Chloride results in increased abundance of Cadmium] which results in increased oxidation of HIBADH protein (PMID 30529385)
- [Cadmium Chloride results in increased abundance of Cadmium] which results in increased expression of HIC1 mRNA (PMID 37236586)
- [Cadmium Chloride results in increased abundance of Cadmium] which results in increased expression of HIF1A mRNA (PMID 32917723, 37325564)
- [Cadmium Chloride results in increased abundance of Cadmium] which results in increased expression of HIF1A protein (PMID 32917723)
- [Cadmium Chloride results in increased abundance of Cadmium] which results in increased expression of HIKESHI mRNA (PMID 37236586)
- [Cadmium Chloride results in increased abundance of Cadmium] which results in increased expression of HINT2 mRNA (PMID 37236586)
- [Cadmium Chloride results in increased abundance of Cadmium] which results in increased oxidation of HINT2 protein (PMID 30529385)
- [Cadmium Chloride results in increased abundance of Cadmium] which results in decreased expression of HIP1 mRNA (PMID 37325564)
- [Cadmium Chloride results in increased abundance of Cadmium] which results in decreased expression of HIP1R mRNA (PMID 37236586)
- [Cadmium Chloride results in increased abundance of Cadmium] which affects the expression of HIPK3 mRNA (PMID 28111341)
- [Cadmium Chloride results in increased abundance of Cadmium] which results in decreased expression of HIPK3 mRNA (PMID 37236586)
- [Cadmium Chloride results in increased abundance of Cadmium] which results in increased expression of HIRIP3 mRNA (PMID 37236586)
- [Cadmium Chloride results in increased abundance of Cadmium] which results in increased expression of HIVEP3 mRNA (PMID 37236586)
- [Cadmium Chloride results in increased abundance of Cadmium] which results in decreased expression of HJURP mRNA (PMID 37325564)
- [Cadmium Chloride results in increased abundance of Cadmium] which results in increased expression of HJURP mRNA (PMID 37236586)
- [Cadmium Chloride results in increased abundance of Cadmium] which results in increased expression of HK1 mRNA (PMID 28111341)
- [Cadmium Chloride results in increased abundance of Cadmium] which results in increased expression of HK2 mRNA (PMID 32917723)
- [Cadmium Chloride results in increased abundance of Cadmium] which results in increased expression of HK2 protein (PMID 34481905)
- [Cadmium Chloride results in increased abundance of Cadmium] which results in increased expression of HK3 mRNA (PMID 37236586)
- [Cadmium Chloride results in increased abundance of Cadmium] which results in increased expression of HLCS mRNA (PMID 37236586)
- [Cadmium Chloride results in increased abundance of Cadmium] which results in increased expression of HLF mRNA (PMID 37236586)
- [Cadmium Chloride results in increased abundance of Cadmium] which results in decreased expression of HMBOX1 mRNA (PMID 37236586)
- [Cadmium Chloride results in increased abundance of Cadmium] which results in increased expression of HMBS mRNA (PMID 37236586)
- [Cadmium Chloride results in increased abundance of Cadmium] which results in increased expression of HMGA2 protein (PMID 34481905)
- [Cadmium Chloride results in increased abundance of Cadmium] which results in decreased expression of HMGB2 mRNA (PMID 37236586)
- [Cadmium Chloride results in increased abundance of Cadmium] which affects the expression of HMGB3 mRNA (PMID 28111341)
- [Cadmium co-treated with Arsenic co-treated with Mercury co-treated with Diclofenac co-treated with flumequine] results in increased expression of HMGCR mRNA (PMID 38945390)
- Sodium Selenite inhibits the reaction [[Cadmium co-treated with Arsenic co-treated with Mercury co-treated with Diclofenac co-treated with flumequine] results in increased expression of HMGCR mRNA] (PMID 38945390)
- Acetylcysteine inhibits the reaction [Cadmium results in increased expression of HMOX1 protein] (PMID 29111403, 31521246)
- Ascorbic Acid inhibits the reaction [Cadmium results in increased expression of HMOX1 mRNA] (PMID 16517059)
- benzyloxycarbonylleucyl-leucyl-leucine aldehyde promotes the reaction [Cadmium results in increased expression of HMOX1 protein] (PMID 31521246)
- [Cadmium Chloride results in increased abundance of Cadmium] which results in decreased expression of HMOX1 mRNA (PMID 37236586)
- [Cadmium Chloride results in increased abundance of Cadmium] which results in increased expression of HMOX1 mRNA (PMID 31614173, 32645461, 33398418)
- [Cadmium Chloride results in increased abundance of Cadmium] which results in increased expression of HMOX1 protein (PMID 31166132, 35870590)
- [Cadmium co-treated with Arsenic co-treated with Mercury co-treated with Diclofenac co-treated with flumequine] results in increased expression of HMOX1 mRNA (PMID 38945390)
- Cadmium promotes the reaction [HMOX1 protein binds to SQSTM1 protein] (PMID 31521246)
- Cadmium results in increased expression of and results in increased activity of HMOX1 protein (PMID 16183037)
- Hemin promotes the reaction [Cadmium results in increased expression of HMOX1 protein] (PMID 31521246)
- HMOX1 protein affects the reaction [Cadmium results in decreased expression of KEAP1 protein] (PMID 31521246)
- HMOX1 protein affects the reaction [Cadmium results in increased cleavage of PARP1 protein] (PMID 31521246)
- HMOX1 protein affects the reaction [Cadmium results in increased lipidation of MAP1LC3B protein] (PMID 31521246)
- HMOX1 protein affects the reaction [Cadmium results in increased ubiquitination of SQSTM1 protein] (PMID 31521246)
- NFE2L2 gene mutant form inhibits the reaction [Cadmium results in increased expression of HMOX1 protein] (PMID 18512965)
- NFE2L2 protein affects the reaction [[Cadmium Chloride results in increased abundance of Cadmium] which results in increased expression of HMOX1 mRNA] (PMID 33398418)
- NFE2L2 protein affects the reaction [Cadmium results in increased expression of HMOX1 mRNA] (PMID 10473555, 31704714)
- O(2)-vinyl-1-(pyrrolidin-1-yl)diazen-1-ium-1,2-diolate inhibits the reaction [Cadmium results in increased expression of HMOX1 mRNA] (PMID 15010501)
- [Sodium Selenite co-treated with Cadmium co-treated with Arsenic co-treated with Mercury co-treated with Diclofenac co-treated with flumequine] results in increased expression of HMOX1 mRNA (PMID 38945390)
- SQSTM1 protein affects the reaction [Cadmium results in increased expression of HMOX1 protein] (PMID 31521246)
- sulforaphane promotes the reaction [Cadmium results in increased expression of HMOX1 mRNA] (PMID 30029485, 30717178)
- [Cadmium Chloride results in increased abundance of Cadmium] which results in decreased expression of HNRNPA0 mRNA (PMID 37236586)
- [Cadmium Chloride results in increased abundance of Cadmium] which results in decreased expression of HNRNPA3 mRNA (PMID 28111341)
- [Cadmium Chloride results in increased abundance of Cadmium] which results in decreased expression of HNRNPAB mRNA (PMID 37236586)
- [Cadmium Chloride results in increased abundance of Cadmium] which affects the expression of HNRNPD mRNA (PMID 28111341)
- [Cadmium Chloride results in increased abundance of Cadmium] which results in decreased expression of HNRNPDL mRNA (PMID 37236586)
- [Cadmium Chloride results in increased abundance of Cadmium] which results in increased expression of HNRNPF mRNA (PMID 28111341)
- [Cadmium Chloride results in increased abundance of Cadmium] which results in decreased expression of HNRNPH3 mRNA (PMID 37325564)
- [Cadmium Chloride results in increased abundance of Cadmium] which results in decreased expression of HNRNPK mRNA (PMID 37236586)
- [Cadmium Chloride results in increased abundance of Cadmium] which results in decreased expression of HNRNPL mRNA (PMID 37236586)
- [Cadmium Chloride results in increased abundance of Cadmium] which results in decreased expression of HNRNPLL mRNA (PMID 37236586)
- [Cadmium Chloride results in increased abundance of Cadmium] which affects the expression of HOMER2 mRNA (PMID 37236586)
- [Cadmium Chloride results in increased abundance of Cadmium] which results in increased expression of HOMER2 mRNA (PMID 37236586)
- [Cadmium Chloride results in increased abundance of Cadmium] which results in increased expression of HOMEZ mRNA (PMID 28111341)
- [Cadmium Chloride results in increased abundance of Cadmium] which results in decreased expression of HOOK1 mRNA (PMID 37236586)
- [Cadmium Chloride results in increased abundance of Cadmium] which results in decreased expression of HOOK3 mRNA (PMID 37236586)
- [Cadmium co-treated with Dietary Fats] results in decreased expression of HORMAD1 mRNA (PMID 36084736)
- [Cadmium Chloride results in increased abundance of Cadmium] which results in increased expression of HOXA10 mRNA (PMID 37325564)
- [Cadmium Chloride results in increased abundance of Cadmium] which results in increased expression of HOXA11 mRNA (PMID 37325564)
- Letrozole affects the reaction [Cadmium affects the expression of HOXA6 mRNA] (PMID 35236366)
- [Cadmium Chloride results in increased abundance of Cadmium] which results in increased expression of HOXB4 mRNA (PMID 37236586)
- [Cadmium Chloride results in increased abundance of Cadmium] which results in increased expression of HPGD mRNA (PMID 37236586)
- [Cadmium Chloride results in increased abundance of Cadmium] which results in increased expression of HPGDS mRNA (PMID 37325564)
